Pathway: pentose phosphate pathway
Organism: Pseudomonas fluorescens (strain ATCC BAA-477 / NRRL B-23932 / Pf-5)

Class: Carbohydrate degradation

Sub-pathway: D-ribose 5-phosphate from D-ribulose 5-phosphate (non-oxidative stage)
Step 1 of 1: Ribose-5-phosphate isomerase A, gene rpiA (PFL_5906), UniProt Q4K469, EC 5.3.1.6
  aldehydo-D-ribose 5-phosphate = D-ribulose 5-phosphate [RHEA:14657]
  Function: Catalyzes the reversible conversion of ribose-5-phosphate to ribulose 5-phosphate.
  Evidence for the pathway: by sequence model

Sub-pathway: D-glyceraldehyde 3-phosphate and beta-D-fructose 6-phosphate from D-ribose 5-phosphate and D-xylulose 5-phosphate (non-oxidative stage)
Step 2 of 3: Transaldolase, gene tal (PFL_1974), UniProt Q4KF90, EC 2.2.1.2
  D-sedoheptulose 7-phosphate + D-glyceraldehyde 3-phosphate = D-erythrose 4-phosphate + beta-D-fructose 6-phosphate [RHEA:17053]
  Location: Cytoplasm
  Function: Transaldolase involved in the non-oxidative phase in the pentose phosphate pathway. Catalyzes the reversible conversion of sedoheptulose-7-phosphate and D-glyceraldehyde 3-phosphate into erythrose-4-phosphate and beta-D-fructose 6-phosphate. Transaldolase is important for the balance of metabolites in the pentose-phosphate pathway.
  Evidence for the pathway: by sequence model
